MNXR181529: alcohol dehydrogenase [NAD(P)+]

Reaction: NADH (MNXM10) + decanal (MNXM7260) = (4R)-ipsdienol (MNXM30116) + NAD(+) (MNXM8)
Not balanced or not checked.
EC numbers: 1.1.1.71 (alcohol dehydrogenase [NAD(P)(+)])

The same reaction in each source database:
- ModelSEED rxn36203 (alcohol dehydrogenase [NAD(P)+]; ALCOHOL-DEHYDROGENASE-NADP+-RXN.c.metaexp.CPD-8490_CPD-8835_NAD_NADH; alcohol dehydrogenase [NAD(P)]; alcohol:NAD(P)+ oxidoreductase; aldehyde reductase (NADPH/NADH); retinal reductase): NAD + 5 H+ + (+)-ipsdienol = NADH + Decanal
